Reaction: Gly-Tyr (MNXM1093063) [side 1] = Gly-Tyr (MNXM1093063) [side 2]
Mass and charge balanced. Transport between compartments.
Compounds:
- Gly-Tyr (MNXM1093063; biggM:gly_tyr)

The same reaction in each source database:
- BiGG: Gly-Tyr [model boundary] = Gly-Tyr [extracellular]

Names: Gly-tyr exchange

Source identifiers: BiGG EX_gly_tyr_e
MetaNetX MNXR156791
